Emerging therapeutic frontiers in cancer: insights into posttranslational modifications of PD-1/PD-L1 and regulatory pathways
Emerging therapeutic frontiers in cancer: insights into posttranslational modifications of PD-1/PD-L1 and regulatory pathways. Rong Wang, et al. Exp Hematol Oncol. 2024;13:46. PMC11040904, F5

Regulatory pathways of PD-L1 through glycosylation. a Sigma1 promotes N-glycosylation in both the ER and Golgi, and FKBP51 s also augment N-glycosylation of PD-L1 in the ER. EGF upregulates B3GNT3, facilitating the glycosylation of PD-L1 in the Golgi apparatus. Conversely, GSK3β inhibits PD-L1 glycosylation. GLT1D1, GFT, and B4GALT1 promote the N-glycosylation of PD-L1. β-catenin induces N-glycosyltransferase STT3 transcription, stabilizing the oligosaccharide chains of PD-L1 in the ER and upregulating PD-L1. PAR2 activates the N-glycosyltransferases STT3A and STT3B, enhancing the glycosylation of PD-L1. TMUB1 enhances the N-glycosylation and stability of PD-L1 by recruiting STT3A. TGF-β1 activates the c-Jun/STT3A signaling pathway, promoting N-glycosylation of PD-L1. At the transcriptional level, FAT4 reduces PD-L1 mRNA expression and downregulates STT3A through β-catenin, resulting in abnormal glycosylation of PD-L1. SEC61G induces PD-L1 translation and N-glycosylation. MCT4 stabilizes PD-L1 by promoting its glycosylation through the classical WNT pathway. Notably, secreted PD-L1 splicing variants exist, with only those possessing N-linked glycosylation sites exhibiting stable secretion. b GALNT2/14 and GFAT1 potentially increase the O-glycosylation of PD-L1. The black arrows denote positive regulation, while the red arrows indicate negative regulation

Text mining of the figure suggests these Homo sapiens genes: STT3A, TMUB1, B4GALT1, GLT1D1, CTNNB1, APC, B3GNT3, EGF, SEC61G, FAT4, GALNT14, GALNT2
